Automatic matches of the figure's words to Homo sapiens gene names (unchecked): IRAK2, IRAK3, CISH, TOLLIP, TNFAIP3, IGKV1-27, SIGIRR

Caption: qPCR analysis of the relative expression of negative regulators of the TLR signaling pathway. The data are shown as the mean ± SD of 3 repetitions per group.
Paper: Characterization of a novel cysteine protease inhibitor in Baylisascaris schroederi migratory larvae and its role in regulating mice immune cell response. Jingyun Xu, et al. Front Immunol. 2022;13:894820. PMC9464942, F8
Pathway figure: Characterization of a novel cysteine protease inhibitor in Baylisascaris schroederi migratory larvae and its role in regulating mice immune cell response
